Defective Mismatch Repair Associated With MSH6

Organism: Homo sapiens
Source: Reactome R-HSA-5632968

Parent pathway: Diseases of Mismatch Repair (MMR)

MSH6 encodes a G/T mismatch-binding protein encoded by a gene localized to within 1 megabase of the related hMSH2 gene on chromosome 2. Unlike other mismatch repair genes, the MSH6 deficient cells showed alterations primarily in mononucleotide tracts, indicating the role MSH6 plays in maintaining the integrity of the human genome. Cells deficient in MSH6, accrue mutations in tracts of repeated nucleotides. MSH6 defects seem to be less common than MLH1 and MSH2 defects. They have been mostly observed in atypical HNPCC families and are characterized by a weaker family history of tumor development, higher age at disease onset, and low degrees of microsatellite instability (MSI) that predominantly involving mononucleotide runs.
Evidence (PubMed): 14574004, 12419761

Steps:

Step 1: MSH6 variant:MSH2-defective DNA mismatch repair
MSH6 encodes a G/T mismatch-binding protein. The MSH6 LEU222TER variant is a 1-bp deletion within the MSH6 gene in the Human colon adenocarcinoma cell line, HCT-15. The variant occurs at codon 222, changing a leucine to a termination codon. The same study also idetified a 5-bp deletion/substitution at codon 1103 (TTGATAGAGT to TTTGT), which created a new termination codon 9-bp downstream (Papadopoulos et al., 1995).
Failed reaction: it does not take place, and no products form. Normal inputs: MSH6 L222* + MSH2
Takes place in: nucleoplasm
Evidence (PubMed): 7604266

Genes (2): MSH2, MSH6